The GDNF-GFRA1 signaling pathway (Human).
Organism: Homo sapiens
Type: Gene Ontology causal activity model

Activities:
1. growth factor activity, enabled by GDNF [PMID 31535977]
   input: GFRA1 [PMID 31535977]
   occurs in: extracellular region [PMID 21994944]
   part of: glial cell-derived neurotrophic factor receptor signaling pathway [PMID 31535977]
   directly positively regulates (+) step 2 (GFRA1 glial cell-derived neurotrophic factor receptor activity) [PMID 31535977, PMID 38092039]

2. glial cell-derived neurotrophic factor receptor activity, enabled by GFRA1 [PMID 31535977]
   input: RET [PMID 31535977]
   occurs in: plasma membrane [GO_REF:0000024]
   part of: glial cell-derived neurotrophic factor receptor signaling pathway [PMID 31535977]
   directly positively regulates (+) step 3 (RET transmembrane receptor protein tyrosine kinase activity) [PMID 31535977]

3. transmembrane receptor protein tyrosine kinase activity, enabled by RET [PMID 31535977]
   occurs in: plasma membrane [PMID 19823924, PMID 28953886]
   part of: glial cell-derived neurotrophic factor receptor signaling pathway [PMID 31535977]

Gene products: GDNF, GFRA1, RET